Organism: Homo sapiens

Regulation collected from pathway and interaction resources:
Signalling regulators without a cited paper, each activates [this complex]: ILK+PTK2+PXN [KEGG-MEDICUS]

Intercellular roles and location: ecm, intracellular

Target: ACTN4+TLN1+VCL
Identifier: complex of O43707_P18206_Q9Y490